Relations of Homo sapiens GIGYF2 in Comparative Toxicogenomics Database, through Pathway Commons
Pathway Commons computed the links between genes from records about chemicals. Many just mean that two genes share a chemical or a treatment in the cited papers.

GIGYF2 has its state changed by OGA.
GIGYF2 is affected by (-)-demecolcine [PMID 23649840]; (-)-epigallocatechin 3-gallate [PMID 22079256]; 4,4'-sulfonyldiphenol [PMID 34186270]; Arsenic Trioxide [PMID 20458559]; FR900359 [PMID 37730182]; Resveratrol [PMID 23557933]; Vitamin E [PMID 19244175]; acrolein [PMID 32699268]; aflatoxin B1 [PMID 27153756, 30157460]; alpha-pinene [PMID 32699268]; benzo[a]pyrene [PMID 27901495]; benzo[a]pyrene diol epoxide I [PMID 19150397, 26238291]; bis(2-chloroethyl) sulfide [PMID 19845377]; bisphenol A [PMID 29275510, 34186270, 37567409]; caffeine [PMID 35688186]; copper(II) sulfate [PMID 19549813]; crocidolite asbestos [PMID 18687144]; enzyme inhibitor [PMID 23301498]; formaldehyde [PMID 23649840]; gallic acid [PMID 34408198]; ivermectin [PMID 32959892]; menadione [PMID 20044591]; methyl methanesulfonate [PMID 23649840]; ozone [PMID 32699268]; paracetamol [PMID 21420995, 26690555].
GIGYF2 is affected by poly(amido amine) [PMID 23806026]; potassium chromate [PMID 22079256]; ribonucleotide; sodium arsenite [PMID 30528433]; succimer [PMID 26378955]; valproic acid [PMID 25979313, 29154799]; volatile organic compound [PMID 32699268].